Otx2 (MGI:MGI:97451)
Organism: Mus musculus
Type: Gene Ontology causal activity model

Annotated activities:
- Otx2 acts causally upstream of or within forebrain development (results in development of diencephalon) [PMID 15201223]
- Otx2 acts causally upstream of or within cellular response to leukemia inhibitory factor [PMID 20439489]
- Otx2 acts causally upstream of or within primitive streak formation [PMID 11291865]
- Otx2 acts causally upstream of or within cell differentiation (occurs in pineal gland; results in acquisition of features of pinealocyte) [PMID 14625556]
- Otx2 acts causally upstream of or within central nervous system development (results in development of midbrain) [PMID 12652306]
- Otx2 acts causally upstream of or within anterior/posterior pattern specification (occurs in embryo ectoderm) [PMID 11412024]
- Otx2 acts causally upstream of or within neuron fate commitment (occurs in ganglionic eminence) [PMID 26166575]
- Otx2 acts causally upstream of or within anterior/posterior pattern specification [PMID 9501024]
- Otx2 acts causally upstream of or within central nervous system development [PMID 11731459]
- Otx2 acts causally upstream of or within neuron fate determination (results in determination of CNS neuron (sensu Vertebrata)) [PMID 19592574]
- Otx2 acts causally upstream of or within metencephalon development [PMID 20816794]
- Otx2 acts causally upstream of or within forebrain development (results in development of pineal gland) [PMID 14625556]
- Otx2 acts causally upstream of or within cell fate commitment (occurs in future midbrain) [PMID 15105370]
- Otx2 acts causally upstream of or within animal organ morphogenesis [PMID 14625556]
- Otx2 acts causally upstream of or within telencephalon regionalization [PMID 26166575]
- Otx2 acts causally upstream of or within positive regulation of transcription by RNA polymerase II [PMID 15890343]
- Otx2 acts causally upstream of or within endoderm development (results in development of extraembryonic visceral endoderm) [PMID 11412024]
- Otx2 acts causally upstream of or within neuron fate commitment (results in commitment to dopaminergic neuron) [PMID 16339193]
- Otx2 acts causally upstream of or within oligodendrocyte differentiation (occurs in ganglionic eminence) [PMID 26166575]
- Otx2 acts causally upstream of or within dorsal/ventral pattern formation (occurs in midbrain) [PMID 12652306]
- Otx2 acts causally upstream of or within midbrain development (results in development of future midbrain) [PMID 15888661]
- Otx2 acts causally upstream of or within anatomical structure development (results in development of chorion) [PMID 11412024]
- Otx2 acts causally upstream of or within cell fate specification (results in specification of CNS neuron (sensu Vertebrata)) [PMID 15888661]
- Otx2 acts causally upstream of or within forebrain development (results in development of forebrain) [PMID 15201223]
- Otx2 acts causally upstream of or within somite rostral/caudal axis specification [PMID 11291865]
- Otx2 acts causally upstream of or within oligodendrocyte differentiation (occurs in telencephalon ventricular layer) [PMID 26166575]
- Otx2 acts causally upstream of or within anterior/posterior pattern specification (occurs in midbrain) [PMID 12652306]
- Otx2 acts causally upstream of or within inner ear morphogenesis [PMID 10225993]
- Otx2 acts causally upstream of or within regulation of transcription by RNA polymerase II [PMID 15105370]
- Otx2 acts causally upstream of or within midbrain development [PMID 20816794]
- Otx2 acts causally upstream of or within anatomical structure development (results in development of amnion) [PMID 11412024]
- Otx2 acts causally upstream of or within neuron fate determination (occurs in midbrain) [PMID 19592574]
- Otx2 acts causally upstream of or within forebrain development (results in development of cerebral cortex) [PMID 15917450]
- Otx2 acts causally upstream of or within diencephalon morphogenesis [PMID 20816794]
- Otx2 acts causally upstream of or within forebrain development (results in development of lateral ventricle choroid plexus) [PMID 15917450]
- Otx2 acts causally upstream of or within eye photoreceptor cell fate commitment [PMID 14625556]
- Otx2 acts causally upstream of or within neuron differentiation (occurs in midbrain; results in acquisition of features of dopaminergic neuron) [PMID 15888661]
- Otx2 acts causally upstream of or within midbrain development (results in development of midbrain) [PMID 15201223]
- Otx2 has protein binding; input Tle4 [PMID 15105370]
- Otx2 has protein binding; input Dmbx1 [PMID 15890343]
Other statements:
- Otx2 (located in cytoplasm (part of retina)) [PMID 10891582]
- Otx2 (located in nucleus (part of embryo ectoderm)) [PMID 22992956]
- Otx2 (located in nucleus (part of future spinal cord neural plate)) [PMID 22992956]
- Otx2 (located in nucleus (part of retina inner nuclear layer; part of retinal bipolar neuron)) [PMID 10891582]
- Otx2 (located in nucleus (part of retina)) [PMID 10891582]
- Otx2 (located in nucleus (part of retinal ganglion cell; part of pigmented retinal epithelium)) [PMID 10891582]
- Otx2 (located in nucleus (part of telencephalon)) [PMID 23056351]
- Otx2 (located in nucleus) [PMID 15105370]